Curated chemical-gene interactions, Comparative Toxicogenomics Database (part 16 of 72)
Organism: Homo sapiens

- Acetylcysteine promotes the reaction [the compound results in increased expression of CYP1A1 mRNA] (PMID 21703343)
- [Air Pollutants results in increased abundance of the compound analog] which results in increased expression of CYP1A1 mRNA (PMID 38156290)
- [Air Pollutants results in increased abundance of the compound] which results in increased expression of CYP1A1 mRNA (PMID 26382838, 28649040, 32487172)
- [Air Pollutants results in increased abundance of the compound] which results in increased expression of CYP1A1 protein (PMID 26382838)
- alpha-naphthoflavone inhibits the reaction [the compound results in increased expression of CYP1A1 mRNA] (PMID 20801209, 21162728, 21652769)
- CYP1A1 gene SNP affects the susceptibility to [Air Pollutants results in increased abundance of the compound] (PMID 29627601, 29681089)
- Deferoxamine inhibits the reaction [the compound results in increased expression of CYP1A1 mRNA] (PMID 20801209, 21703343)
- [Filipin co-treated with Chlorpromazine co-treated with Wortmannin] inhibits the reaction [the compound results in increased expression of CYP1A1 mRNA] (PMID 29724254)
- [[Gasoline co-treated with 1-Butanol] results in increased abundance of [the compound co-treated with Polycyclic Aromatic Hydrocarbons]] which results in increased expression of CYP1A1 mRNA (PMID 29432896)
- [[Gasoline co-treated with Ethanol] results in increased abundance of [the compound co-treated with Polycyclic Aromatic Hydrocarbons]] which results in increased expression of CYP1A1 mRNA (PMID 29432896)
- [[Gasoline co-treated with isobutyl alcohol] results in increased abundance of [the compound co-treated with Polycyclic Aromatic Hydrocarbons]] which results in increased expression of CYP1A1 mRNA (PMID 29432896)
- [Gasoline results in increased abundance of [the compound co-treated with Polycyclic Aromatic Hydrocarbons]] which results in increased expression of CYP1A1 mRNA (PMID 29432896)
- Luteolin inhibits the reaction [the compound analog results in increased expression of CYP1A1 mRNA] (PMID 16263508)
- N-(2-(3H-indol-3-yl)ethyl)-9-isopropyl-2-(5-methyl-3-pyridyl)purin-6-amine inhibits the reaction [the compound results in increased expression of CYP1A1] (PMID 27869817)
- Oleic Acid inhibits the reaction [the compound results in increased expression of CYP1A1 mRNA] (PMID 38456238)
- Oleic Acid inhibits the reaction [the compound results in increased expression of CYP1A1 protein] (PMID 38456238)
- [the compound co-treated with Hydrocarbons] results in increased expression of CYP1A1 mRNA (PMID 34653646)
- the compound results in increased expression of and results in increased activity of CYP1A1 protein (PMID 21879948)
- phenyl-N-tert-butylnitrone inhibits the reaction [the compound results in increased expression of CYP1A1 mRNA] (PMID 29724254)
- Polymyxin B promotes the reaction [the compound results in increased expression of CYP1A1 mRNA] (PMID 20801209)
- Resveratrol inhibits the reaction [the compound results in increased expression of CYP1A1 mRNA] (PMID 21652769)
- [Vehicle Emissions results in increased abundance of the compound] which affects the expression of CYP1A1 mRNA (PMID 28264691)
- [Vehicle Emissions results in increased abundance of the compound] which results in increased expression of CYP1A1 mRNA (PMID 26039251, 30010986, 38156290)
- CYP1A2 gene SNP affects the susceptibility to [Air Pollutants results in increased abundance of the compound] (PMID 29681089)
- 2-methyl-2H-pyrazole-3-carboxylic acid (2-methyl-4-o-tolylazophenyl)amide inhibits the reaction [the compound results in increased expression of CYP1B1 mRNA] (PMID 28655636, 29724254)
- 6-hydroxy-2,5,7,8-tetramethylchroman-2-carboxylic acid inhibits the reaction [the compound results in increased expression of CYP1B1 mRNA] (PMID 29724254)
- Acetylcysteine promotes the reaction [the compound results in increased expression of CYP1B1 mRNA] (PMID 21703343)
- [Air Pollutants results in increased abundance of the compound analog] which results in increased expression of CYP1B1 mRNA (PMID 38156290)
- [Air Pollutants results in increased abundance of the compound] which results in increased expression of CYP1B1 mRNA (PMID 38156290)
- [Filipin co-treated with Chlorpromazine co-treated with Wortmannin] inhibits the reaction [the compound results in increased expression of CYP1B1 mRNA] (PMID 29724254)
- [[Gasoline co-treated with 1-Butanol] results in increased abundance of [the compound co-treated with Polycyclic Aromatic Hydrocarbons]] which results in increased expression of CYP1B1 mRNA (PMID 29432896)
- [[Gasoline co-treated with Ethanol] results in increased abundance of [the compound co-treated with Polycyclic Aromatic Hydrocarbons]] which results in increased expression of CYP1B1 mRNA (PMID 29432896)
- [Gasoline results in increased abundance of [the compound co-treated with Polycyclic Aromatic Hydrocarbons]] which results in increased expression of CYP1B1 mRNA (PMID 29432896)
- [the compound co-treated with dibenzo(a,l)pyrene] results in increased expression of CYP1B1 mRNA (PMID 17612574)
- [the compound co-treated with Hydrocarbons] results in increased expression of CYP1B1 mRNA (PMID 34653646)
- the compound inhibits the reaction [Benzo(a)pyrene results in increased expression of CYP1B1 mRNA] (PMID 19835593)
- phenyl-N-tert-butylnitrone inhibits the reaction [the compound results in increased expression of CYP1B1 mRNA] (PMID 29724254)
- [titanium dioxide co-treated with the compound] results in decreased expression of CYP1B1 mRNA (PMID 19835593)
- [Vehicle Emissions results in increased abundance of the compound] which results in decreased expression of CYP1B1 mRNA (PMID 36877189)
- [Vehicle Emissions results in increased abundance of the compound] which results in increased expression of CYP1B1 mRNA (PMID 29751765, 38156290)
- [Air Pollutants results in increased abundance of the compound] which results in decreased expression of CYP2A7 mRNA (PMID 38200189)
- [Air Pollutants results in increased abundance of the compound] which results in increased expression of CYP2B6 mRNA (PMID 37586242)
- CYP2B6 gene SNP affects the susceptibility to [Air Pollutants results in increased abundance of the compound] (PMID 29681089)
- [Air Pollutants results in increased abundance of the compound] which results in increased expression of CYP2B7P mRNA (PMID 37586242)
- CYP2C19 gene SNP affects the susceptibility to [Air Pollutants results in increased abundance of the compound] (PMID 29681089)
- CYP2D6 gene SNP affects the susceptibility to [Air Pollutants results in increased abundance of the compound] (PMID 29681089)
- [Air Pollutants results in increased abundance of the compound] which results in increased expression of CYP2S1 mRNA (PMID 37586242)
- [Vehicle Emissions results in increased abundance of the compound] which results in increased expression of CYP2U1 mRNA (PMID 36877189)
- [Air Pollutants results in increased abundance of the compound] which results in increased expression of CYP2W1 mRNA (PMID 37586242)
- [Vehicle Emissions results in increased abundance of the compound] which results in increased expression of CYP3A4 mRNA (PMID 26039251)
- [Air Pollutants results in increased abundance of the compound] which results in increased expression of CYP46A1 mRNA (PMID 37586242)
- [Air Pollutants results in increased abundance of the compound] which results in decreased expression of CYP4A11 mRNA (PMID 38200189)
- [Air Pollutants results in increased abundance of the compound analog] which results in decreased expression of CYP4B1 mRNA (PMID 38156290)
- [Air Pollutants results in increased abundance of the compound] which results in decreased expression of CYP4B1 mRNA (PMID 38156290)
- [Air Pollutants results in increased abundance of the compound] which results in increased expression of CYP4B1 mRNA (PMID 37586242)
- [Vehicle Emissions results in increased abundance of the compound] which results in decreased expression of CYP4B1 mRNA (PMID 38156290)
- [Air Pollutants results in increased abundance of the compound analog] which results in increased expression of CYP4F11 mRNA (PMID 38156290)
- [Air Pollutants results in increased abundance of the compound] which results in increased expression of CYP4F11 mRNA (PMID 37586242, 38156290)
- 2-methyl-2H-pyrazole-3-carboxylic acid (2-methyl-4-o-tolylazophenyl)amide inhibits the reaction [the compound results in increased expression of CYP4F12 mRNA] (PMID 28655636)
- [Air Pollutants results in increased abundance of the compound] which results in decreased expression of CYP4F35P mRNA (PMID 38200189)
- [Air Pollutants results in increased abundance of the compound] which results in increased expression of CYP4F8 mRNA (PMID 37586242)
- [Air Pollutants results in increased abundance of the compound analog] which results in decreased expression of CYP4X1 mRNA (PMID 38156290)
- [Air Pollutants results in increased abundance of the compound] which results in decreased expression of CYP4X1 mRNA (PMID 38156290)
- [[Gasoline co-treated with 1-Butanol] results in increased abundance of [the compound co-treated with Polycyclic Aromatic Hydrocarbons]] which results in decreased expression of CYP4X1 mRNA (PMID 29432896)
- [[Gasoline co-treated with Ethanol] results in increased abundance of [the compound co-treated with Polycyclic Aromatic Hydrocarbons]] which results in decreased expression of CYP4X1 mRNA (PMID 29432896)
- [[Gasoline co-treated with isobutyl alcohol] results in increased abundance of [the compound co-treated with Polycyclic Aromatic Hydrocarbons]] which results in decreased expression of CYP4X1 mRNA (PMID 29432896)
- [Gasoline results in increased abundance of [the compound co-treated with Polycyclic Aromatic Hydrocarbons]] which results in decreased expression of CYP4X1 mRNA (PMID 29432896)
- oxidized-L-alpha-1-palmitoyl-2-arachidonoyl-sn-glycero-3-phosphorylcholine promotes the reaction [the compound affects the expression of CYP51A1 mRNA] (PMID 17655762)
- the compound promotes the reaction [oxidized-L-alpha-1-palmitoyl-2-arachidonoyl-sn-glycero-3-phosphorylcholine affects the expression of CYP51A1 mRNA] (PMID 17655762)
- [Air Pollutants results in increased abundance of the compound] which results in increased expression of CYP7B1 mRNA (PMID 37586242)
- [Air Pollutants results in increased abundance of the compound] which results in increased expression of CYSRT1 mRNA (PMID 38156290)
- [[Gasoline co-treated with 1-Butanol] results in increased abundance of [the compound co-treated with Polycyclic Aromatic Hydrocarbons]] which results in increased expression of CYSRT1 mRNA (PMID 29432896)
- [[Gasoline co-treated with Ethanol] results in increased abundance of [the compound co-treated with Polycyclic Aromatic Hydrocarbons]] which results in increased expression of CYSRT1 mRNA (PMID 29432896)
- [[Gasoline co-treated with isobutyl alcohol] results in increased abundance of [the compound co-treated with Polycyclic Aromatic Hydrocarbons]] which results in increased expression of CYSRT1 mRNA (PMID 29432896)
- [Gasoline results in increased abundance of [the compound co-treated with Polycyclic Aromatic Hydrocarbons]] which results in increased expression of CYSRT1 mRNA (PMID 29432896)
- [Air Pollutants results in increased abundance of the compound] which results in decreased expression of CYTB mRNA (PMID 35653832, 38156290, 38200189)
- [Air Pollutants results in increased abundance of the compound] which results in increased expression of CYTH1 mRNA (PMID 37586242)
- [Air Pollutants results in increased abundance of the compound] which results in decreased expression of CYTH3 mRNA (PMID 38156290)
- [Air Pollutants results in increased abundance of the compound] which results in increased expression of CYTIP mRNA (PMID 37586242)
- 2-methyl-2H-pyrazole-3-carboxylic acid (2-methyl-4-o-tolylazophenyl)amide inhibits the reaction [the compound results in increased expression of CYTOR mRNA] (PMID 28655636)
- [Air Pollutants results in increased abundance of the compound] which results in decreased expression of D2HGDH mRNA (PMID 38156290)
- [Gasoline results in increased abundance of [the compound co-treated with Polycyclic Aromatic Hydrocarbons]] which results in decreased expression of D2HGDH mRNA (PMID 29432896)
- [Vehicle Emissions results in increased abundance of the compound] which results in decreased expression of D2HGDH mRNA (PMID 36877189)
- [Air Pollutants results in increased abundance of the compound analog] which results in decreased expression of DAAM2 mRNA (PMID 38156290)
- [Air Pollutants results in increased abundance of the compound] which results in decreased expression of DAAM2 mRNA (PMID 38156290)
- [[Vehicle Emissions results in decreased abundance of the compound] which co-treated with Allergens] results in increased expression of DAAM2 mRNA (PMID 38851342)
- [Air Pollutants results in increased abundance of the compound] which results in decreased expression of DAB2 mRNA (PMID 38156290)
- [Air Pollutants results in increased abundance of the compound] which results in decreased expression of DAB2IP mRNA (PMID 38156290)
- [Air Pollutants results in increased abundance of the compound] which results in increased expression of DAB2IP mRNA (PMID 37586242)
- [Air Pollutants results in increased abundance of the compound] which results in decreased expression of DACT2 mRNA (PMID 38156290)
- [Air Pollutants results in increased abundance of the compound] which results in decreased expression of DAD1 mRNA (PMID 37586242)
- [Air Pollutants results in increased abundance of the compound] which results in decreased expression of DAG1 mRNA (PMID 38156290)
- [[Gasoline co-treated with Ethanol] results in increased abundance of [the compound co-treated with Polycyclic Aromatic Hydrocarbons]] which results in increased expression of DAG1 mRNA (PMID 29432896)
- [Vehicle Emissions results in increased abundance of the compound] which results in increased expression of DAG1 mRNA (PMID 36877189)
- [Air Pollutants results in increased abundance of the compound analog] which results in decreased expression of DAGLA mRNA (PMID 38156290)
- [Air Pollutants results in increased abundance of the compound] which results in decreased expression of DAGLA mRNA (PMID 38156290)
- oxidized-L-alpha-1-palmitoyl-2-arachidonoyl-sn-glycero-3-phosphorylcholine promotes the reaction [the compound affects the expression of DAGLB mRNA] (PMID 17655762)
- the compound promotes the reaction [oxidized-L-alpha-1-palmitoyl-2-arachidonoyl-sn-glycero-3-phosphorylcholine affects the expression of DAGLB mRNA] (PMID 17655762)
- oxidized-L-alpha-1-palmitoyl-2-arachidonoyl-sn-glycero-3-phosphorylcholine promotes the reaction [the compound affects the expression of DAP3 mRNA] (PMID 17655762)
- the compound promotes the reaction [oxidized-L-alpha-1-palmitoyl-2-arachidonoyl-sn-glycero-3-phosphorylcholine affects the expression of DAP3 mRNA] (PMID 17655762)
- [Air Pollutants results in increased abundance of the compound] which results in decreased expression of DAPK1 mRNA (PMID 38156290)
- [Air Pollutants results in increased abundance of the compound] which results in decreased methylation of DAPK1 promoter (PMID 29615218)
- [Air Pollutants results in increased abundance of the compound] which results in increased expression of DAPK1 mRNA (PMID 37586242)
- [Air Pollutants results in increased abundance of the compound analog] which results in decreased expression of DAPK2 mRNA (PMID 38156290)
- [[Gasoline co-treated with 1-Butanol] results in increased abundance of [the compound co-treated with Polycyclic Aromatic Hydrocarbons]] which results in increased expression of DAPK3 mRNA (PMID 29432896)
- [[Gasoline co-treated with Ethanol] results in increased abundance of [the compound co-treated with Polycyclic Aromatic Hydrocarbons]] which results in increased expression of DAPK3 mRNA (PMID 29432896)
- [[Gasoline co-treated with isobutyl alcohol] results in increased abundance of [the compound co-treated with Polycyclic Aromatic Hydrocarbons]] which results in increased expression of DAPK3 mRNA (PMID 29432896)
- oxidized-L-alpha-1-palmitoyl-2-arachidonoyl-sn-glycero-3-phosphorylcholine promotes the reaction [the compound affects the expression of DAPK3 mRNA] (PMID 17655762)
- the compound promotes the reaction [oxidized-L-alpha-1-palmitoyl-2-arachidonoyl-sn-glycero-3-phosphorylcholine affects the expression of DAPK3 mRNA] (PMID 17655762)
- [Air Pollutants results in increased abundance of the compound] which results in increased expression of DAPL1 mRNA (PMID 37586242)
- [Air Pollutants results in increased abundance of the compound analog] which results in increased expression of DAPP1 mRNA (PMID 38156290)
- [Air Pollutants results in increased abundance of the compound] which results in increased expression of DAPP1 mRNA (PMID 38156290)
- [Air Pollutants results in increased abundance of the compound] which results in decreased expression of DARS1 mRNA (PMID 37586242)
- [Air Pollutants results in increased abundance of the compound] which affects the methylation of DAXX gene (PMID 29935799)
- [Vehicle Emissions results in increased abundance of the compound] which results in decreased expression of DAZAP1 mRNA (PMID 36877189)
- [Air Pollutants results in increased abundance of the compound] which results in decreased expression of DBF4 mRNA (PMID 37586242)
- [Air Pollutants results in increased abundance of the compound] which results in decreased expression of DBI mRNA (PMID 38156290)
- [[Gasoline co-treated with 1-Butanol] results in increased abundance of [the compound co-treated with Polycyclic Aromatic Hydrocarbons]] which results in decreased expression of DBI mRNA (PMID 29432896)
- [[Gasoline co-treated with isobutyl alcohol] results in increased abundance of [the compound co-treated with Polycyclic Aromatic Hydrocarbons]] which results in decreased expression of DBI mRNA (PMID 29432896)
- [Gasoline results in increased abundance of [the compound co-treated with Polycyclic Aromatic Hydrocarbons]] which results in decreased expression of DBI mRNA (PMID 29432896)
- [Air Pollutants results in increased abundance of the compound analog] which results in decreased expression of DBNDD1 mRNA (PMID 38156290)
- [Air Pollutants results in increased abundance of the compound] which results in decreased expression of DBNDD1 mRNA (PMID 38156290)
- [Air Pollutants results in increased abundance of the compound analog] which results in decreased expression of DBP mRNA (PMID 38156290)
- [Air Pollutants results in increased abundance of the compound] which results in decreased expression of DBP mRNA (PMID 38156290)
- [Air Pollutants results in increased abundance of the compound] which results in decreased expression of DBR1 mRNA (PMID 37586242)
- [[Gasoline co-treated with isobutyl alcohol] results in increased abundance of [the compound co-treated with Polycyclic Aromatic Hydrocarbons]] which results in decreased expression of DBT mRNA (PMID 29432896)
- [Air Pollutants results in increased abundance of the compound] which results in decreased expression of DCAF10 mRNA (PMID 37586242)
- [Air Pollutants results in increased abundance of the compound] which results in increased expression of DCAF10 mRNA (PMID 38156290)
- [Air Pollutants results in increased abundance of the compound] which results in decreased expression of DCAF12 mRNA (PMID 37586242)
- [Air Pollutants results in increased abundance of the compound] which results in increased expression of DCAF12 mRNA (PMID 38200189)
- [Air Pollutants results in increased abundance of the compound analog] which results in decreased expression of DCAF15 mRNA (PMID 38156290)
- [[Gasoline co-treated with isobutyl alcohol] results in increased abundance of [the compound co-treated with Polycyclic Aromatic Hydrocarbons]] which results in increased expression of DCAF15 mRNA (PMID 29432896)
- [Vehicle Emissions results in increased abundance of the compound] which results in increased expression of DCAF17 mRNA (PMID 36877189)
- [Vehicle Emissions results in increased abundance of the compound] which results in increased expression of DCAF4 mRNA (PMID 36877189)
- [Air Pollutants results in increased abundance of the compound] which results in decreased expression of DCAF6 mRNA (PMID 38156290)
- [Air Pollutants results in increased abundance of the compound] which results in increased expression of DCAKD mRNA (PMID 37586242)
- [Air Pollutants results in increased abundance of the compound] which results in decreased expression of DCBLD1 mRNA (PMID 37586242)
- [[Gasoline co-treated with 1-Butanol] results in increased abundance of [the compound co-treated with Polycyclic Aromatic Hydrocarbons]] which results in decreased expression of DCBLD2 mRNA (PMID 29432896)
- [[Gasoline co-treated with Ethanol] results in increased abundance of [the compound co-treated with Polycyclic Aromatic Hydrocarbons]] which results in decreased expression of DCBLD2 mRNA (PMID 29432896)
- [[Gasoline co-treated with isobutyl alcohol] results in increased abundance of [the compound co-treated with Polycyclic Aromatic Hydrocarbons]] which results in decreased expression of DCBLD2 mRNA (PMID 29432896)
- [Gasoline results in increased abundance of [the compound co-treated with Polycyclic Aromatic Hydrocarbons]] which results in decreased expression of DCBLD2 mRNA (PMID 29432896)
- [Air Pollutants results in increased abundance of the compound] which results in decreased expression of DCK mRNA (PMID 37586242)
- [Air Pollutants results in increased abundance of the compound analog] which results in decreased expression of DCLK1 mRNA (PMID 38156290)
- [Air Pollutants results in increased abundance of the compound] which results in decreased expression of DCLK1 mRNA (PMID 38156290)
- [Vehicle Emissions results in increased abundance of the compound] which results in increased expression of DCLK1 mRNA (PMID 36877189)
- [Air Pollutants results in increased abundance of the compound] which results in decreased expression of DCLRE1A mRNA (PMID 37586242)
- [Air Pollutants results in increased abundance of the compound] which results in decreased expression of DCLRE1B mRNA (PMID 37586242)
- [Air Pollutants results in increased abundance of the compound] which results in decreased expression of DCP1B mRNA (PMID 37586242)
- [[Gasoline co-treated with isobutyl alcohol] results in increased abundance of [the compound co-treated with Polycyclic Aromatic Hydrocarbons]] which results in decreased expression of DCP2 mRNA (PMID 29432896)
- [Air Pollutants results in increased abundance of the compound] which results in decreased expression of DCPH1 mRNA (PMID 37586242)
- [Air Pollutants results in increased abundance of the compound] which results in increased expression of DCST1-AS1 mRNA (PMID 37586242)
- [Air Pollutants results in increased abundance of the compound] which results in increased expression of DCTN1 mRNA (PMID 37586242)
- [Vehicle Emissions results in increased abundance of the compound] which results in decreased expression of DCTN1 mRNA (PMID 36877189)
- [Air Pollutants results in increased abundance of the compound] which results in decreased expression of DCTN3 mRNA (PMID 37586242)
- [[Gasoline co-treated with isobutyl alcohol] results in increased abundance of [the compound co-treated with Polycyclic Aromatic Hydrocarbons]] which results in decreased expression of DCTN5 mRNA (PMID 29432896)
- [Air Pollutants results in increased abundance of the compound] which results in increased expression of DCTN6 mRNA (PMID 34015297)
- oxidized-L-alpha-1-palmitoyl-2-arachidonoyl-sn-glycero-3-phosphorylcholine promotes the reaction [the compound affects the expression of DCTN6 mRNA] (PMID 17655762)
- the compound promotes the reaction [oxidized-L-alpha-1-palmitoyl-2-arachidonoyl-sn-glycero-3-phosphorylcholine affects the expression of DCTN6 mRNA] (PMID 17655762)
- [Air Pollutants results in increased abundance of the compound] which results in decreased expression of DCTPP1 mRNA (PMID 37586242)
- [Vehicle Emissions results in increased abundance of the compound] which results in decreased expression of DCTPP1 mRNA (PMID 36877189)
- [Air Pollutants results in increased abundance of the compound] which affects the methylation of DCUN1D2 gene (PMID 38723642)
- [[Gasoline co-treated with 1-Butanol] results in increased abundance of [the compound co-treated with Polycyclic Aromatic Hydrocarbons]] which results in increased expression of DDAH1 mRNA (PMID 29432896)
- [Air Pollutants results in increased abundance of the compound] which results in decreased expression of DDAH2 mRNA (PMID 38156290)
- [Air Pollutants results in increased abundance of the compound] which results in decreased expression of DDB1 mRNA (PMID 37586242)
- [Air Pollutants results in increased abundance of the compound] which results in decreased expression of DDB2 mRNA (PMID 37586242)
- [Air Pollutants results in increased abundance of the compound] which results in increased expression of DDHD1 mRNA (PMID 35653832)
- [Vehicle Emissions results in increased abundance of the compound] which results in increased expression of DDHD2 mRNA (PMID 36877189)
- [Air Pollutants results in increased abundance of the compound] which results in decreased expression of DDIAS mRNA (PMID 37586242)
- 2-methyl-2H-pyrazole-3-carboxylic acid (2-methyl-4-o-tolylazophenyl)amide inhibits the reaction [the compound results in decreased expression of DDIT3 mRNA] (PMID 28655636)
- [Air Pollutants results in increased abundance of the compound analog] which results in increased expression of DDIT3 mRNA (PMID 38156290)
- [Air Pollutants results in increased abundance of [the compound co-treated with Carbon co-treated with Sulfur Dioxide co-treated with Nitrogen Oxides]] which results in increased expression of DDIT3 mRNA (PMID 31268311)
- [Air Pollutants results in increased abundance of the compound] which results in increased expression of DDIT3 mRNA (PMID 38156290)
- [Air Pollutants results in increased abundance of the compound] which results in increased expression of DDIT3 protein (PMID 37263574)
- [[Gasoline co-treated with Ethanol] results in increased abundance of [the compound co-treated with Polycyclic Aromatic Hydrocarbons]] which results in increased expression of DDIT3 mRNA (PMID 29432896)
- [Gasoline results in increased abundance of [the compound co-treated with Polycyclic Aromatic Hydrocarbons]] which results in increased expression of DDIT3 mRNA (PMID 29432896)
- hyperoside inhibits the reaction [the compound results in increased expression of DDIT3 protein] (PMID 38848825)
- oxidized-L-alpha-1-palmitoyl-2-arachidonoyl-sn-glycero-3-phosphorylcholine promotes the reaction [the compound affects the expression of DDIT3 mRNA] (PMID 17655762)
- the compound promotes the reaction [oxidized-L-alpha-1-palmitoyl-2-arachidonoyl-sn-glycero-3-phosphorylcholine affects the expression of DDIT3 mRNA] (PMID 17655762)
- [Vitamin B 6 co-treated with Vitamin B 12 co-treated with Folic Acid] inhibits the reaction [[Air Pollutants results in increased abundance of the compound] which results in increased expression of DDIT3 protein] (PMID 37263574)
- [Air Pollutants results in increased abundance of the compound] which results in decreased expression of DDIT4 mRNA (PMID 38156290)
- [[Gasoline co-treated with Ethanol] results in increased abundance of [the compound co-treated with Polycyclic Aromatic Hydrocarbons]] which results in decreased expression of DDIT4 mRNA (PMID 29432896)
- [[Gasoline co-treated with isobutyl alcohol] results in increased abundance of [the compound co-treated with Polycyclic Aromatic Hydrocarbons]] which results in decreased expression of DDIT4 mRNA (PMID 29432896)
- [Gasoline results in increased abundance of [the compound co-treated with Polycyclic Aromatic Hydrocarbons]] which results in decreased expression of DDIT4 mRNA (PMID 29432896)
- [Air Pollutants results in increased abundance of the compound] which results in decreased expression of DDIT4L mRNA (PMID 37586242)
- [Air Pollutants results in increased abundance of the compound] which results in decreased expression of DDR1 mRNA (PMID 38156290)
- [[Gasoline co-treated with 1-Butanol] results in increased abundance of [the compound co-treated with Polycyclic Aromatic Hydrocarbons]] which results in increased expression of DDR1 mRNA (PMID 29432896)
- [[Gasoline co-treated with isobutyl alcohol] results in increased abundance of [the compound co-treated with Polycyclic Aromatic Hydrocarbons]] which results in increased expression of DDR1 mRNA (PMID 29432896)
- [Gasoline results in increased abundance of [the compound co-treated with Polycyclic Aromatic Hydrocarbons]] which results in increased expression of DDR1 mRNA (PMID 29432896)
- [Vehicle Emissions results in increased abundance of the compound] which results in decreased expression of DDR1 mRNA (PMID 36877189)
- [Air Pollutants results in increased abundance of the compound analog] which results in increased expression of DDR2 mRNA (PMID 38156290)
- [Air Pollutants results in increased abundance of the compound] which results in increased expression of DDR2 mRNA (PMID 38156290)
- [Air Pollutants results in increased abundance of the compound] which results in decreased expression of DDT mRNA (PMID 38156290)
- [Air Pollutants results in increased abundance of the compound] which results in decreased expression of DDX1 mRNA (PMID 37586242)
- [Vehicle Emissions results in increased abundance of the compound] which affects the expression of DDX1 mRNA (PMID 36877189)
- [Air Pollutants results in increased abundance of the compound] which results in increased expression of DDX11 mRNA (PMID 37586242)
- [Air Pollutants results in increased abundance of the compound] which results in decreased expression of DDX11L10 mRNA (PMID 38200189)

Compound: Particulate Matter (MeSH D052638)
